Tetrahydrofolate biosynthesis in Buchnera aphidicola subsp. Baizongia pistaciae (strain Bp)

Class: Cofactor biosynthesis

Sub-pathway: 7,8-dihydrofolate from 2-amino-4-hydroxy-6-hydroxymethyl-7,8-dihydropteridine diphosphate and 4-aminobenzoate
Step 2 of 2: Dihydrofolate synthase/folylpolyglutamate synthase, gene folC (bbp_157), UniProt Q89AT2, EC 6.3.2.12, 6.3.2.17
  7,8-dihydropteroate + L-glutamate + ATP = 7,8-dihydrofolate + ADP + phosphate + H(+) [RHEA:23584]
  (6S)-5,6,7,8-tetrahydrofolyl-(gamma-L-Glu)(n) + L-glutamate + ATP = (6S)-5,6,7,8-tetrahydrofolyl-(gamma-L-Glu)(n+1) + ADP + phosphate + H(+) [RHEA:10580]
  10-formyltetrahydrofolyl-(gamma-L-Glu)(n) + L-glutamate + ATP = 10-formyltetrahydrofolyl-(gamma-L-Glu)(n+1) + ADP + phosphate + H(+) [RHEA:51904]
  (6R)-5,10-methylenetetrahydrofolyl-(gamma-L-Glu)(n) + L-glutamate + ATP = (6R)-5,10-methylenetetrahydrofolyl-(gamma-L-Glu)(n+1) + ADP + phosphate + H(+) [RHEA:51912]
  Cofactors: Mg(2+)
  Function: Functions in two distinct reactions of the de novo folate biosynthetic pathway. Catalyzes the addition of a glutamate residue to dihydropteroate (7,8-dihydropteroate or H2Pte) to form dihydrofolate (7,8-dihydrofolate monoglutamate or H2Pte-Glu). Also catalyzes successive additions of L-glutamate to tetrahydrofolate or 10-formyltetrahydrofolate or 5,10-methylenetetrahydrofolate, leading to folylpolyglutamate derivatives.
  Evidence for the pathway: by similarity

Sub-pathway: 5,6,7,8-tetrahydrofolate from 7,8-dihydrofolate
Step 1 of 1: Dihydrofolate reductase, gene folA (bbp_133), UniProt Q89AV2, EC 1.5.1.3
  (6S)-5,6,7,8-tetrahydrofolate + NADP(+) = 7,8-dihydrofolate + NADPH + H(+) [RHEA:15009]
  Function: Key enzyme in folate metabolism. Catalyzes an essential reaction for de novo glycine and purine synthesis, and for DNA precursor synthesis (By similarity).
